MNXR184351: reaction in the MetaNetX namespace

Reaction: (4Z,7Z,10Z,13Z,16Z,19Z)-docosahexaenoyl-CoA + RH = a (4Z,7Z,10Z,13Z,16Z,19Z)-docosahexaenoyl-containing glycerolipid + CoA
Not balanced or not checked.
Compounds:
- (4Z,7Z,10Z,13Z,16Z,19Z)-docosahexaenoyl-CoA (MNXM1104405; chebi:74298), C43H62N7O17P3S, charge -4, SMILES CC/C=C\C/C=C\C/C=C\C/C=C\C/C=C\C/C=C\CCC(=O)SCCNC(=O)CCNC(=O)[C@H](O)C(C)(C)COP(=O)([O-])OP(=O)([O-])OC[C@H]1O[C@@H](N2C=NC3=C2N=CN=C3N)[C@H](O)[C@@H]1OP(=O)([O-])[O-]
- RH (MNXM730255; seedM:cpd11855), *, charge 0, SMILES [*]
- a (4Z,7Z,10Z,13Z,16Z,19Z)-docosahexaenoyl-containing glycerolipid (MNXM146694; chebi:88267), C22H31O*, charge 0, SMILES [*]C(=O)CC/C=C\C/C=C\C/C=C\C/C=C\C/C=C\C/C=C\CC
- CoA (MNXM727276; chebi:57287), C21H32N7O16P3S, charge -4, SMILES CC(C)(COP(=O)([O-])OP(=O)([O-])OC[C@H]1O[C@@H](N2C=NC3=C2N=CN=C3N)[C@H](O)[C@@H]1OP(=O)([O-])[O-])[C@@H](O)C(=O)NCCC(=O)NCCS

The same reaction in each source database:
- ModelSEED rxn41987: RH + (4Z,7Z,10Z,13Z,16Z,19Z)-Docosahexaenoyl-CoA = CoA + CPD-17355
